Regulon: ModE regulon
Organism: Bordetella petrii DSM 12804
Source: RegPrecise 3
Regulator type: Transcription factor
Regulation mode: repressor (activator)
Size: 3 genes in 1 operons
Method: comparative genomics reconstruction; positions are relative to the first gene's start codon
Biological process: Molybdopterin biosynthesis
Effector: Molybdate
Regulator family: ModE
Regulator locus tag: Bpet3267
Regulog: ModE - Alcaligenaceae

Regulated operons:
- modA-modB-modC. Site: TTCGTTATATAGTTCAGTTTATAGCGAG at -51 (score 7). Genes: modA (Bpet0724): Molybdenum ABC transporter, periplasmic molybdenum-binding protein ModA (TC 3.A.1.8.1); modB (Bpet0725): Molybdenum transport system permease protein ModB (TC 3.A.1.8.1); modC (Bpet0726): Molybdenum transport ATP-binding protein ModC (TC 3.A.1.8.1).
